A compound

Properties:
- Formula: C29H41NO4
- Exact mass: 467.3036
- Mol weight: 467.64

This compound is Buprenorphine.
KEGG compound C08007

Comment:
- Same as: D07132

Cross-references:
- CAS: 52485-79-7
- PubChem: 10207
- NIKKAJI: J291.229E
